Tetrahydrofolate interconversion in Fervidobacterium nodosum (strain ATCC 35602 / DSM 5306 / Rt17-B1)

Class: One-carbon metabolism

Member: Formate--tetrahydrofolate ligase, gene fhs (Fnod_1079), UniProt A7HLZ4, EC 6.3.4.3
  (6S)-5,6,7,8-tetrahydrofolate + formate + ATP = (6R)-10-formyltetrahydrofolate + ADP + phosphate [RHEA:20221]
  Evidence for the pathway: by sequence model
Member: Bifunctional protein FolD, gene folD (Fnod_1338), UniProt A7HMQ2, EC 1.5.1.5, 3.5.4.9
  (6R)-5,10-methylene-5,6,7,8-tetrahydrofolate + NADP(+) = (6R)-5,10-methenyltetrahydrofolate + NADPH [RHEA:22812]
  (6R)-5,10-methenyltetrahydrofolate + H2O = (6R)-10-formyltetrahydrofolate + H(+) [RHEA:23700]
  Evidence for the pathway: by sequence model
Member: Serine hydroxymethyltransferase, gene glyA (Fnod_0085), UniProt A7HJ69, EC 2.1.2.1
  (6R)-5,10-methylene-5,6,7,8-tetrahydrofolate + glycine + H2O = (6S)-5,6,7,8-tetrahydrofolate + L-serine [RHEA:15481]
  Cofactors: pyridoxal 5'-phosphate
  Location: Cytoplasm
  Function: Catalyzes the reversible interconversion of serine and glycine with tetrahydrofolate (THF) serving as the one-carbon carrier. This reaction serves as the major source of one-carbon groups required for the biosynthesis of purines, thymidylate, methionine, and other important biomolecules. Also exhibits THF-independent aldolase activity toward beta-hydroxyamino acids, producing glycine and aldehydes, via a retro-aldol mechanism.
  Evidence for the pathway: by sequence model
